Pathway: L-methionine biosynthesis via de novo pathway
Organism: Acinetobacter baumannii (strain AB307-0294)

Class: Amino-acid biosynthesis

Sub-pathway: O-succinyl-L-homoserine from L-homoserine
Step 1 of 1: Homoserine O-succinyltransferase, gene metXS (ABBFA_003062), UniProt B7H098, EC 2.3.1.46
  L-homoserine + succinyl-CoA = O-succinyl-L-homoserine + CoA [RHEA:22008]
  Location: Cytoplasm
  Evidence for the pathway: by sequence model
